ZSCAN22
Organism: Homo sapiens
Identifier: P10073
Protein name: Zinc finger and SCAN domain-containing protein 22

Regulation collected from pathway and interaction resources:
ATM (Serine-protein kinase ATM) acts on ZSCAN22 [SPIKE; PMID 17525332]
Binding partners, no direction known: PGBD1 [HINT, IntAct; PMID 25910212, 25416956, 31515488]; SCAND1 [HINT, HuRI, IntAct; PMID 33961781, 28514442, 32296183]; ZNF446 [HuRI, IntAct; PMID 25416956, 32296183]; ZNF496 [HuRI, IntAct; PMID 25416956, 31515488, 32296183]; ZSCAN32 [HINT, IntAct; PMID 33961781, 25416956, 31515488]

Intercellular roles and location: intracellular